L-phenylalanine degradation in Arabidopsis thaliana (Mouse-ear cress)

Class: Amino-acid degradation

Sub-pathway: acetoacetate and fumarate from L-phenylalanine
Step 2 of 6: Tyrosine aminotransferase, gene TAT (At5g36160), UniProt Q9LVY1, EC 2.6.1.5
  L-tyrosine + 2-oxoglutarate <=> 3-(4-hydroxyphenyl)pyruvate + L-glutamate [RHEA:15093] PMID:21188077
  Cofactors: pyridoxal 5'-phosphate
Step 3 of 6: 4-hydroxyphenylpyruvate dioxygenase, gene HPD (At1g06570), UniProt P93836, EC 1.13.11.27
  3-(4-hydroxyphenyl)pyruvate + O2 => homogentisate + CO2 [RHEA:16189] PMID:15301540
  Cofactors: Fe cation
  Location: Cytoplasm
  Function: Catalyzes the conversion of 4-hydroxyphenylpyruvic acid to homogentisic acid, one of the steps in tyrosine catabolism.
Step 4 of 6: Homogentisate 1,2-dioxygenase, gene HGO (At5g54080), UniProt Q9ZRA2, EC 1.13.11.5
  homogentisate + O2 = 4-maleylacetoacetate + H(+) [RHEA:15449]
  Cofactors: Fe cation
Step 6 of 6: Fumarylacetoacetase, gene FAH (At1g12050), UniProt Q8RW90, EC 3.7.1.2
  4-fumarylacetoacetate + H2O = acetoacetate + fumarate + H(+) [RHEA:10244] PMID:22980205
  Cofactors: Ca(2+), Mg(2+)
  Evidence for the pathway: curator inference
